Reaction: (6E)-8-oxogeranial + NADP(+) + H2O = (3S)-3-isopropenyl-6-oxoheptanoate + NADPH
Not balanced or not checked.

The same reaction in each source database:
- ModelSEED: H2O + NADP + 8-Oxogeranial = NADPH + (3S)-3-Isopropenyl-6-oxoheptanoate

Names: aldehyde dehydrogenase [NAD(P)+]; ALDEHYDE-DEHYDROGENASE-NADORNOP+-RXN.c.metaexp.CPD-10063_CPD-9978_NADP_NADPH; ALDH; aldehyde:NAD(P)+ oxidoreductase; aldehyde dehydrogenase [NAD(P)(+)]
EC numbers: 1.2.1.5 (aldehyde dehydrogenase [NAD(P)(+)])
Source identifiers: ModelSEED rxn36402
MetaNetX MNXR181719
